A drug group

Class:
- Neuropsychiatric agent
- DG01564  Opioid receptor agonist
- DG01562  kappa-Opioid receptor agonist
- Analgesic
- DG01984  Opioid analgesics
- DG01586  Opioid receptor antagonist

Name of this drug group: Eptazocine
KEGG drug group DG01340

Members:
- D07904  Eptazocine (INN)
- D01879  Eptazocine hydrobromide (JAN)
